RECK as a Potential Crucial Molecule for the Targeted Treatment of Sepsis
RECK as a Potential Crucial Molecule for the Targeted Treatment of Sepsis. Yuting Qin, et al. J Inflamm Res. 2025;18(NA). PMC11809362, F2

Multiple levels regulate the RECK expression mechanism: (A–E) Regulation of RECK at the transcriptional level: (A) Under hypoxic conditions, HIF-1 nuclear translocation is active, which activates the hypoxic element rHRE2 and suppresses RECK promoter activity. HDAC1 collaborates with other enzymes (e.g HIF-1a, SP1) in this process. (B) The inflammatory process activates Ras genes and causes the release of ROS to promote the nuclear translocation of the SP1 transcription factor. These above-mentioned reactions would subsequently facilitate SP1’s binding to the SP1 site in the promoter region, inhibiting RECK promoter activation. (C) DSK#638 and DSK#639 inhibit the binding of SP1 to and RECK promoters. (D) The FXR agonists WAY-362450 and GW4064 can facilitate FXR to bind to the FXR element in RECK intron one and hence stimulate RECK transcription. (E) The methylation of the RECK promoter results in the downregulation of RECK expression at the gene level when the activation of the ras gene and its downstream ERK1/2 signaling pathway occurs in an environment induced by ROS or under certain illness conditions. Some lncRNAs serve the same purpose (details in Table 2). (F) Three SNPs (rs16932912, rs11788747, rs10972727) in the RECK gene have been found in exons 9, 13, and 15, respectively. One SNP rs10814325 was found in the promoter region. Among the above SNPS, only rs16932912(G/A) was reported to be closely related to RECK protein expression.12,51–53 (G–I) Regulation of RECK at the post-transcriptional level: (G) different transcripts (H) A vast number of miRNAs (detail in Table 2) have been discovered to serve important regulatory roles in RECK post-transcriptionally. (I) lncRNA GAS5 /miR-21 forms a related competitive endogenous RNA (ceRNA) network. (J–L) Regulation of RECK at the protein level: (J) RECK Var5 can compete with RECK for binding to MMP9, reducing RECK’s inhibitory effect on MMP9 activity. (K) CRMP2 protein protects RECK protein against degradation, which is inhibited when CRMP2 is phosphorylated. (L) MMP2/7 reduces the 110kD RECK to 55kD; GDE2 was discovered to cleave RECK’s GPI anchor, allowing RECK to be released from the cell membrane. Created in BioRender. Qin, Y (2024) https://BioRender.com/j35u075

Possible Homo sapiens genes, matched automatically to the figure's text: SP1, DNMT1, RECK
